rutABCDEFG
Escherichia coli K-12 MG1655, RegulonDB 14.5

Location: 1068511-1074011, reverse strand
Promoter sequences: the transcription start is the capital letter

Genes in order:
1. rutA (b1012): pyrimidine monooxygenase RutA
2. rutB (b1011): ureidoacrylate amidohydrolase
3. rutC (b1010): 3-aminoacrylate deaminase
4. rutD (b1009): putative aminoacrylate hydrolase RutD
5. rutE (b1008): probable malonic semialdehyde reductase
6. rutF (b1007): FMN reductase RutF
7. rutG (b1006): pyrimidine:H+ symporter

Transcription units:
- rutA, rutB, rutC, rutD, rutE, rutF, rutG, from promoter rutAp (sigma54), start -15 from rutA, sequence aacagattaataacattaactttttaaaaactggcatccgctttgcaaacaagccaatacGcggctgaaaaggatatgcag; activated by NtrC phosphorylated dimer, ArcA-phosphorylated, PhoP-phosphorylated; repressed by RutR. Weak evidence, PMID 11121068, 16540542.
